MNXR151762: UDP-N-acetylmuramoylalanyl-D-glutamyl-2,6-diaminopimelate--D-alanyl- D-alanyl ligase

Reaction: D-alanyl-D-alanine + ATP + UDP-N-acetylmuramoyl-L-alanyl-alpha-D-glutamyl-L-lysine = ADP + UDP-N-acetylmuramoyl-L-alanyl-D-glutamyl-L-lysyl-D-alanyl-D-alanine + phosphate + H2O
Not balanced or not checked.
Compounds:
- D-alanyl-D-alanine (MNXM1364010; chebi:57822), C6H12N2O3, charge 0, SMILES C[C@@H]([NH3+])C(=O)N[C@H](C)C(=O)[O-]
- ATP (MNXM3; chebi:30616), C10H12N5O13P3, charge -4, SMILES NC1=NC=NC2=C1N=CN2[C@@H]1O[C@H](COP(=O)([O-])OP(=O)([O-])OP(=O)([O-])[O-])[C@@H](O)[C@H]1O
- UDP-N-acetylmuramoyl-L-alanyl-alpha-D-glutamyl-L-lysine (MNXM739165; keggC:C04700), C34H55N7O24P2, charge 0, SMILES CC(=O)N[C@H]1[C@@H](OP(=O)(O)OP(=O)(O)OC[C@H]2O[C@@H](N3C=CC(=O)NC3=O)[C@H](O)[C@@H]2O)O[C@H](CO)[C@@H](O)[C@@H]1OC(C)C(=O)N[C@@H](C)C(=O)N[C@H](CCC(=O)O)C(=O)N[C@@H](CCCCN)C(=O)O
- ADP (MNXM40333; chebi:456216), C10H12N5O10P2, charge -3, SMILES NC1=NC=NC2=C1N=CN2[C@@H]1O[C@H](COP(=O)([O-])OP(=O)([O-])[O-])[C@@H](O)[C@H]1O
- UDP-N-acetylmuramoyl-L-alanyl-D-glutamyl-L-lysyl-D-alanyl-D-alanine (MNXM740296; seedM:cpd02943)
- phosphate (MNXM9; chebi:43474), HO4P, charge -2, SMILES [H]OP(=O)([O-])[O-]
- H2O (WATER; mnx:WATER), H2O, charge 0, SMILES [H]O[H]

The same reaction in each source database:
- ModelSEED rxn11254 (UDP-N-acetylmuramoylalanyl-D-glutamyl-2,6-diaminopimelate--D-alanyl- D-alanyl ligase; rll_266): ATP + Ala-Ala + UDP-N-acetylmuramoyl-L-alanyl-D-glutamyl-L-lysine = H2O + ADP + Phosphate + UDP-N-acetylmuramoyl-L-alanyl-D-glutamyl-L-lysyl-D-alanyl-D-alanine
